Pathway figure: EFNA4, FGFR4, SLC3A2, and HNF1A are involved in signaling pathways that may promote carcinogenesis
Paper: Association of the rs1966265 and rs351855 FGFR4 Variants with Colorectal Cancer in a Mexican Population and Their Analysis In Silico. Irving Alejandro Carrillo-Dávila, et al. Biomedicines. 2024 Mar;12(3). PMC10968131, F5
Text mining of the figure suggests these Homo sapiens genes: FGFR4, GRB2, HRAS, PIK3CD, ERAS, RAF1, BRAF, ARAF, CTNNB1, SLC3A2, MDM2, MTOR, APC, HNF1A

Caption: (A) EFNA4, FGFR4, SLC3A2, and HNF1A are involved in signaling pathways that may promote carcinogenesis. Within these pathways, RAS proteins, PI3K, AKT, mTOR, and other proteins promote cell proliferation, carcinogenesis, survival, and various carcinogenic events. (B) FGFR4 and HNF1 are involved in the pluripotency pathways of embryonic stem cells. For example, the TGF-β signaling pathway transmits signals to Smad2/3/4 and FGFR, which in turn activate the MAPK and AKT pathways to promote cell self-renewal [24]. FGFR4, EFNA4, and SLC3A2 are also involved in different pathways involved in the development of malignant pleural mesothelioma, where RAS family genes TP53, AKT, and APC also participate in promoting angiogenesis. FGFR4 and EFNA4 together participate in the PI3K-AKT signaling pathway, which promotes cell survival and growth
